Pathway: 2-deoxy-D-ribose 1-phosphate degradation
Organism: Enterococcus faecalis (strain ATCC 700802 / V583)

Class: Carbohydrate degradation

Sub-pathway: D-glyceraldehyde 3-phosphate and acetaldehyde from 2-deoxy-alpha-D-ribose 1-phosphate
Step 1 of 2: Phosphopentomutase, gene deoB (EF_0185), UniProt Q839I2, EC 5.4.2.7
  2-deoxy-alpha-D-ribose 1-phosphate = 2-deoxy-D-ribose 5-phosphate [RHEA:27658]
  alpha-D-ribose 1-phosphate = D-ribose 5-phosphate [RHEA:18793]
  Cofactors: Mn(2+)
  Location: Cytoplasm
  Function: Isomerase that catalyzes the conversion of deoxy-ribose 1-phosphate (dRib-1-P) and ribose 1-phosphate (Rib-1-P) to deoxy-ribose 5-phosphate (dRib-5-P) and ribose 5-phosphate (Rib-5-P), respectively.
  Evidence for the pathway: by sequence model
Step 2 of 2: Deoxyribose-phosphate aldolase, gene deoC (EF_0174), UniProt Q839J1, EC 4.1.2.4
  2-deoxy-D-ribose 5-phosphate = D-glyceraldehyde 3-phosphate + acetaldehyde [RHEA:12821]
  Location: Cytoplasm
  Function: Catalyzes a reversible aldol reaction between acetaldehyde and D-glyceraldehyde 3-phosphate to generate 2-deoxy-D-ribose 5-phosphate.
  Evidence for the pathway: by sequence model
